MCM1 (SGD:S000004646)
Organism: Saccharomyces cerevisiae S288C
Type: Gene Ontology causal activity model

Annotated activities:
- MCM1 has DNA replication origin binding [PMID 12473677]
- MCM1 has DNA-binding transcription activator activity, RNA polymerase II-specific [PMID 9121436]
- MCM1 has DNA-binding transcription factor activity, RNA polymerase II-specific; input SNF6 [PMID 19233144]
- MCM1 has DNA-binding transcription factor activity, RNA polymerase II-specific [PMID 11562353]
- MCM1 has DNA-binding transcription factor activity, RNA polymerase II-specific; input SNF5 [PMID 19233144]
- MCM1 has DNA-binding transcription repressor activity, RNA polymerase II-specific [PMID 9121436]
- MCM1 has RNA polymerase II cis-regulatory region sequence-specific DNA binding [PMID 2673922]
- MCM1 has RNA polymerase II cis-regulatory region sequence-specific DNA binding, bending [PMID 7739902]
- MCM1 has RNA polymerase II-specific DNA-binding transcription factor binding; input FKH2 [PMID 12509445]
- MCM1 has RNA polymerase II-specific DNA-binding transcription factor binding [PMID 12052870]
- MCM1 acts in negative regulation of transcription by RNA polymerase II (part of negative regulation of arginine catabolic process) [PMID 8455631]
- MCM1 acts in positive regulation of transcription by RNA polymerase II (part of positive regulation of arginine biosynthetic process) [PMID 19233144]
- MCM1 acts in negative regulation of transcription by RNA polymerase II [PMID 1961765]
- MCM1 acts in positive regulation of transcription by RNA polymerase II (part of G2/M transition of mitotic cell cycle) [PMID 7565744]
- MCM1 acts in positive regulation of transcription by RNA polymerase II [PMID 12738768]
- MCM1 acts in regulation of mating type switching [PMID 9620858]
- MCM1 has sequence-specific DNA binding [PMID 19158363]
Other statements:
- MCM1 (located in chromatin) [PMID 12473677]
- MCM1 (located in cytosol) [PMID 22932476]
- MCM1 (located in nucleus) [PMID 22932476]